# C1y-C2b:O2x-*:C1a+C2y-C1a+C2y; N1y-N2y:*-*:C1x+C1y+C2x-C1x+C1y+C2x; O2x-O1a:C1y-*:C2x-C2b
KEGG reaction class RC01606 (atom-type changes at the reaction centre, the different atoms and the matched atoms)

## Substrate-product pairs
- 4,21-Dehydrogeissoschizine / Cathenamine
- 4,21-Dehydrogeissoschizine / 19-epi-Cathenamine

## Reactions
- 4,21-Dehydrogeissoschizine <=> Cathenamine (R05846)
- 4,21-Dehydrogeissoschizine <=> 19-epi-Cathenamine (R05873)

## Pathways
- Indole alkaloid biosynthesis (rn00901)
- Metabolic pathways (rn01100)
- Biosynthesis of secondary metabolites (rn01110)
